Pathway: 3,4-dihydroxybenzoate biosynthesis
Organism: Neurospora africana

Class: Aromatic compound metabolism

Sub-pathway: 3,4-dihydroxybenzoate from 3-dehydroquinate
Step 1 of 2: Catabolic 3-dehydroquinase, gene qa-2, UniProt Q58HK4, EC 4.2.1.10
  3-dehydroquinate = 3-dehydroshikimate + H2O [RHEA:21096]
  Evidence for the pathway: by sequence model
